Relations of Homo sapiens ULK3 in HumanCyc, through Pathway Commons
These relations were computed from reaction records, so a cited paper may support only one of the underlying steps.

ULK3 catalyses a step that follows the step catalysed by OGA [PMID 11788610].